Pathway figure: Role of GPR161 receptor in connection with GLI-Kruppel family member proteins and Shh signaling
Paper: Whole-Exome Sequencing Identifies Homozygous GPR161 Mutation in a Family with Pituitary Stalk Interruption Syndrome. Ender Karaca, et al. J Clin Endocrinol Metab. 2015 Jan;100(1):E140-E147. PMC4283017, F3
Candidate Homo sapiens genes, from OCR of the figure and alias matching: GPR161, SHH, GLI3

Caption: Role of GPR161 receptor in connection with GLI-Kruppel family member proteins and Shh signaling. A, GPR161 acts in the Shh signaling pathway; it is a regulator of the PKA-dependent basal repression machinery and functions by increasing cAMP levels. This eventually leads to proteolytic processing of Gli transcription factors (GLI2 and GLI3) into Gli repressor forms, which repress the Shh signaling pathway. B, p.Leu19Gln is predicted as “probably damaging” by Polyphen2; p.L19Q occurs at the extracellular region of the protein potentially assisting ligand binding. GPR161's protein structure was modeled by GPCR-I-TASSER server.
